N-oleoylethanolamine
Rattus norvegicus, Comparative Toxicogenomics Database, MeSH C033595

Effects on cell and tissue processes:
- [Chlorpyrifos results in decreased fatty acid derivative catabolic process] which results in increased abundance of N-oleoylethanolamine, in Corpus Striatum (PMID 26215119)
- [Parathion results in decreased fatty acid derivative catabolic process] which results in increased abundance of N-oleoylethanolamine, in Corpus Striatum (PMID 26215119)
